Pathway figure: Possible mechanisms of maternal inheritance and bottleneck effects
Paper: Gatekeepers of the Germ Line: How Mitochondria Shape Reproductive Evolution in Metazoans. Yu-Tong Sun, et al. Biology (Basel). 2025 Dec;14(12). PMC12730909, F3
Candidate Homo sapiens genes, from OCR of the figure and alias matching: PINK1, ALL1, BNIP3, PHB1, PHB2, FUNDC1

Caption: Possible mechanisms of maternal inheritance and bottleneck effects. (A) Maternal mitochondrial quality control: mtDNA copy number first contracts and then expands, enabling selective removal of defective mitochondria via PINK1–Larp-mediated suppression of replication and programmed germline mitophagy (PGM), which involves BNIP3, Drp1/Tango11, and Atg1-dependent autophagic activation. Mitochondrial clustering structures such as the Balbiani body may further facilitate quality-based selection. (B) Paternal mitochondria and mitochondrial genome elimination: (1) Paternal mtDNA clearance involves EndoG (CPS-6), PolG1, and POLDIP2 (D. melanogaster), or TFAM blockade (mammals). (2) In C. elegans, CPS-6 (EndoG) degrades mtDNA after loss of membrane potential; ALLO-1 and PHB-2 recruit LGG-1/2 to form allophagosomes. (3) Degradation pathways: PHB-2 can bind to LC3 to mediate recognition and clearance (a); FNDC-1 (FUNDC1 homolog) selectively marks paternal mitochondria (e); PINK1/Parkin promotes ubiquitination and recruits p62 and LC3 (b); VDAC1 and mitofusin serve as ubiquitination targets (c); p62 recognizes ubiquitinated cargo and interacts with LC3 (d); NIX and BNIP3 achieve autophagy through non-ubiquitin-dependent pathways (e). (4) D. melanogaster sperm mitochondria are degraded through a phagocytosis-like pathway. (5) The ubiquitin-proteasome system (UPS) and the protein dislocase VCP/p97 contribute to elimination (mammals). P: phosphorylation modification; OM: outer membrane; IM: inner membrane; “?” indicates the mechanism remains unclear
